Relations of Homo sapiens RACK1 in Comparative Toxicogenomics Database, through Pathway Commons
Pathway Commons computed the links between genes from records about chemicals. Many just mean that two genes share a chemical or a treatment in the cited papers.

RACK1 has its expression controlled by AR [PMID 27239218]; FGF2 [PMID 37664457]; INS [PMID 28628672]; NOG [PMID 27188386].
RACK1 has its state changed by AQP7 [PMID 11972053, 32406909]; AQP9 [PMID 11972053, 19341753, 32406909]; AS3MT [PMID 28537708, 32406909]; ATOX1 [PMID 15359738, 32278528]; ATP7A [PMID 11350187, 14985339, 15359738, 15467011, 15923132, 21336677 and 5 more]; ATP7B [PMID 15359738, 16549536, 24368744, 24522273, 32278528]; CLDN3 [PMID 15359738, 23053666]; CLDN4 [PMID 15359738, 23053666]; CTSL [PMID 23968587, 32406909]; GSTO1 [PMID 16930657, 32406909]; MTHFR [PMID 15359738, 24583748]; OGA; PNP [PMID 12928150, 19248796, 32406909]; SCO1 [PMID 15359738, 21563821]; SCO2 [PMID 15359738, 21563821, 23345593]; SELENBP1 [PMID 15359738, 23720494]; SLC31A1 [PMID 15359738, 25594011, 32278528]; SLC31A2 [PMID 15359738, 24522273]; SLCO1B1 [PMID 16479312, 32406909]; SMIM1 [PMID 15359738, 23720494].
RACK1 is affected by 17alpha-ethynylestradiol [PMID 17108234, 36113621]; 17beta-estradiol [PMID 32328699]; 17beta-hydroxy-5alpha-androstan-3-one [PMID 27239218]; 3-isobutyl-1-methyl-7H-xanthine [PMID 28628672]; 4,4'-sulfonyldiphenol [PMID 34186270]; Arsenic [PMID 25304211]; Bisphenol B [PMID 34186270]; Copper; DDE [PMID 28412309]; DDT [PMID 28412309]; FR900359 [PMID 37730182]; Glyphosate [PMID 17984146]; N-methyl-4-phenylpyridinium; Salinomycin [PMID 19682730]; U0126 [PMID 12710931]; Vincristine [PMID 23649840]; androst-4-ene-3,17-dione [PMID 27239218]; arsenite(3-) [PMID 23974009, 32406909]; atrazine [PMID 25275270]; azithromycin [PMID 36581200]; benzatropine [PMID 34122009]; benzo[a]pyrene [PMID 27901495]; bisphenol A [PMID 30903817, 32145629, 34186270, 37567409]; bisphenol F [PMID 28628672, 34186270]; caffeine [PMID 35688186].
RACK1 is affected by cannabidiol [PMID 31801206]; carbamazepine [PMID 24752500]; chloropicrin [PMID 26352163]; clozapine [PMID 34122009]; cobalt dichloride [PMID 17553155]; cyclosporin A [PMID 20106945]; dehydroepiandrosterone [PMID 27239218, 28412309]; desferrioxamine B [PMID 19515424]; dexamethasone [PMID 28628672]; diazinon [PMID 22964155]; diclofenac [PMID 24752500]; diethyl phthalate [PMID 36113621]; diethylstilbestrol [PMID 32328699]; dopamine [PMID 24675778]; dorsomorphin [PMID 27188386]; doxorubicin [PMID 29803840]; enzyme inhibitor [PMID 23301498]; ferric ammonium citrate [PMID 19515424]; flutamide [PMID 27239218, 28412309, 32328699]; indometacin [PMID 28628672]; ivermectin [PMID 32959892]; lead(0) [PMID 19921347, 28903495]; menadione [PMID 20044591]; methyl methanesulfonate [PMID 23649840]; methylmercury compound [PMID 18959786].
RACK1 is affected by nandrolone [PMID 28412309]; perfluorooctane-1-sulfonic acid [PMID 36113621]; perfluorooctanoic acid [PMID 26879310]; phenylmercury acetate [PMID 26272509, 27188386]; quercetin [PMID 15221776, 17292933]; ribonucleotide; sodium arsenite [PMID 30528433]; testosterone [PMID 27239218]; valproic acid [PMID 23179753, 25192806, 29154799]; zearalenone [PMID 32328699]; zinc sulfate [PMID 12756304, 25162517]; zoledronic acid [PMID 28871336].
RACK1 is in a complex with G3BP1.